# BPLF1+RPS27A
Organism: Homo sapiens
Identifier: complex of P03186_P62979

Regulation collected from pathway and interaction resources:
ADRM1+PSMA1+PSMA2+PSMA3+PSMA4+PSMA5+PSMA6+PSMA7+PSMB1+PSMB2+PSMB3+PSMB4+PSMB5+PSMB6+PSMB7+PSMC1+PSMC2+PSMC3+PSMC4+PSMC5+PSMC6+PSMD1+PSMD11+PSMD12+PSMD13+PSMD14+PSMD2+PSMD3+PSMD4+PSMD6+PSMD7+PSMD8+SEM1 complex inhibits BPLF1+RPS27A [SIGNOR; PMID 15571818]